Organism: Homo sapiens

Ligands in cell-cell communication lists:
- CD22 (B-cell receptor CD22): listed by Baccin 2019 (via LIANA), CellChatDB (via LIANA), ConnectomeDB2025, LIANA consensus, LRdb, NicheNet v2, OmniPath ligrecextra, connectomeDB2020; plasma membrane ligand; PMID 12115612, 7537381, 15240561, 10648410, 16408005
- LGALS1 (Galectin-1): listed by CellTalkDB, Cellinker (via LIANA), ConnectomeDB2025, ICELLNET v2, LIANA consensus, LRdb, NicheNet v2, connectomeDB2020; secreted ligand; PMID 10369126
- LGALS9 (Galectin-9): listed by CellChatDB (via LIANA), CellChatDB v2, Cellinker (via LIANA), ConnectomeDB2025, LIANA consensus, NicheNet v2; GALECTIN signalling; secreted signaling; inferred from the human pair; PMID 30120235
- MRC1 (Macrophage mannose receptor 1): listed by ConnectomeDB2025, ICELLNET v2, LIANA consensus, LRdb, connectomeDB2020; plasma membrane ligand; inferred from the human pair; PMID 27601670, 10575006
- SEMA4D (Semaphorin-4D): listed by CellPhoneDB v5, ConnectomeDB2025, ICELLNET v2, NicheNet v1; Signaling by Semaphorin; ligand-receptor; Semaphorin; predicted; PMID 22325954, 8955171
- SIGLEC1 (Sialoadhesin): listed by Cellinker (via LIANA), NicheNet v2
- CD2 (T-cell surface antigen CD2): listed by NicheNet v1; predicted
- CDH2 (Cadherin-2): listed by NicheNet v1; predicted
- HLA-DRA (HLA class II histocompatibility antigen, DR alpha chain): listed by NicheNet v1; predicted
- PAEP (Glycodelin): listed by NicheNet v2

Receptor: PTPRC
Protein name: Receptor-type tyrosine-protein phosphatase C